MNXR131708: exo-alpha-sialidase

Reaction: N-acetylneuraminate + beta-lactose = Sialyllactose + H2O
Not balanced or not checked.
EC numbers: 3.2.1.18 (exo-alpha-sialidase)

The same reaction in each source database:
- SABIO-RK 13050: H2O + Sialyllactose = Lactose + N-Acetylneuraminate
